cis-3-Decenoyl-[acyl-carrier protein] (cpd12489) in ModelSEED biochemistry

formula C21H37N2O8PRS, charge -2, mass 186.0; SMILES *SC(=O)C/C=C\CCCCCC

Synonyms: cis-Dec-3-enoyl-[acp]; cis-Dec-3-enoyl-[acyl-carrier protein]

KEGG C04180

Formed in:
- (R)-3-Hydroxydecanoyl-[acyl-carrier protein] <=> H2O + H+ + cis-3-Decenoyl-[acyl-carrier protein] (rxn06688, EC 4.2.1.60)
- (2E)-Decenoyl-[acp] <=> cis-3-Decenoyl-[acyl-carrier protein] (rxn07455, EC 5.3.3.14)
Consumed in:
- cis-3-Decenoyl-[acyl-carrier protein] <=> n-7 Unsaturated acyl-[acyl-carrier protein] (rxn40450)